preasperterpenoid A (cpd39322) in ModelSEED biochemistry

formula C25H40, charge 0; SMILES CC1=C2C[C@@]3(C)CC[C@]4(C)CC[C@H](C(C)C)[C@H]4[C@@H]3[C@H]3C[C@@]3(C)[C@@H]2CC1; InChIKey LJBOQHBHJKFMQV-OMNLMRHKSA-N

ChEBI 167511

Formed in:
- pendp => PPi + preasperterpenoid A (rxn56178)
Consumed in:
- 4 O2 + preasperterpenoid A + 4 reduced [NADPH--hemoprotein reductase] <=> 5 H2O + 5 H+ + asperterpenoid A + 4 oxidized [NADPH--hemoprotein reductase] (rxn56179)